Regulon: LldR regulon
Organism: Corynebacterium efficiens YS-314
Source: RegPrecise 3
Regulator type: Transcription factor
Regulation mode: repressor
Size: 8 genes in 3 operons
Method: comparative genomics reconstruction; positions are relative to the first gene's start codon
Biological process: Lactate utilization
Effector: L-lactate
Regulator family: GntR/Others
Regulator locus tag: CE2757
Regulog: LldR - Corynebacteriaceae

Regulated operons:
Operon CE2761-lldD
  Sites: TGTGGTCTGACCACA at -27 (score 6); CATGGCCTGACCACA at -14 (score 5.1)
  CE2761: L-lactate permease, PF00083 family
  lldD (CE2762): L-lactate dehydrogenase (EC 1.1.2.3)
Operon ldhA
  Site: AGTGGTCCGGCCAGA at -119 (score 4.8)
  ldhA (CE2753): L-lactate dehydrogenase (EC 1.1.1.27)
Operon CE2754-CE2755-CE2756-lldR-CE2758
  Site: TCTGGCCGGACCACT at -75 (score 4)
  CE2754: conserved membrane-spanning protein
  CE2755: phosphoglycolate phosphatase
  CE2756: NADPH-dependent FMN reductase
  lldR (CE2757): Lactate-responsive regulator LldR in Actinobacteria, GntR family
  CE2758: hypothetical protein
